Causal activity model. Organism: Saccharomyces cerevisiae S288C.

1. activity of CPX-3155 [mutant phenotype: PMID 30473425]
   is causally upstream of or within nucleotide-excision repair [mutant phenotype: PMID 30473425]

Gene products: CPX-3155

Model: NuA4 histone acetyltransferase (HAT) complex involved in nucleotide-excision repair